MNXR130813: D-stereospecific aminopeptidase

Reaction: D-alanine (MNXM1105731) + D-Alanyl-D-alanyl-D-alanine (MNXM164706) = D-Alanyl-D-alanyl-D-alanyl-D-alanine (MNXM167536) + H2O (WATER)
Not balanced or not checked.
Compounds:
- D-alanine (MNXM1105731; chebi:57416), C3H7NO2, charge 0, SMILES C[C@@H]([NH3+])C(=O)[O-]
- D-Alanyl-D-alanyl-D-alanine (MNXM164706; sabiorkM:27014), C9H17N3O4, charge 0, SMILES C[C@@H](N)C(O)=N[C@H](C)C(O)=N[C@H](C)C(=O)O
- D-Alanyl-D-alanyl-D-alanyl-D-alanine (MNXM167536; sabiorkM:27015)
- H2O (WATER; mnx:WATER), H2O, charge 0, SMILES [H]O[H]
EC numbers: 3.4.11.19 (D-stereospecific aminopeptidase)

The same reaction in each source database:
- SABIO-RK 11812: H2O + D-Alanyl-D-alanyl-D-alanyl-D-alanine = D-Alanine + D-Alanyl-D-alanyl-D-alanine
